Organism: Shewanella sp ANA-3
Source: RegPrecise 3
Regulator type: RNA regulatory element
Size: 1 genes in 1 operons
Method: comparative genomics reconstruction; positions are relative to the first gene's start codon

Regulated operons:
- ykkC. Element: CTTAGGGACGACCCT... at -62 (score 43.8). Genes: ykkC (Shewana3_1676): Quaternary ammonium compound-resistance protein sugE.

Regulon: mini-ykkC regulon
Biological process: Multidrug resistance
Regulator family: RF01068
Regulog: mini-ykkC - Shewanellaceae
